Type: small molecule
Organism: Homo sapiens

Targets:
1. [this small molecule] up-regulates the quantity of L-glutamine zwitterion (small molecule) as its precursor. PMID 30158707

Regulator: ammonium
Identifier: CHEBI:28938